CDP-diacylglycerol biosynthesis in Colwellia psychrerythraea (strain 34H / ATCC BAA-681) (Vibrio psychroerythus)

Class: Phospholipid metabolism

Sub-pathway: CDP-diacylglycerol from sn-glycerol 3-phosphate
Step 1 of 3: Glycerol-3-phosphate acyltransferase, gene plsB (CPS_0133), UniProt Q48AL2, EC 2.3.1.15
  sn-glycerol 3-phosphate + an acyl-CoA = a 1-acyl-sn-glycero-3-phosphate + CoA [RHEA:15325]
  Location: Cell inner membrane; Peripheral membrane protein; Cytoplasmic side
  Evidence for the pathway: by sequence model
